Relations of Homo sapiens SLC35F3 in Comparative Toxicogenomics Database, through Pathway Commons
Pathway Commons computed the links between genes from records about chemicals. Many just mean that two genes share a chemical or a treatment in the cited papers.

SLC35F3 has its expression controlled by NOG [PMID 27188386]; PPARA [PMID 19710929]; TGFB1 [PMID 30165855].
SLC35F3 is affected by 17beta-estradiol [PMID 30165855]; Aflatoxin B2 alpha [PMID 30157460]; N(alpha)-methyl-L-tryptophan [PMID 31054353]; Resveratrol [PMID 23557933]; S-(1,2-dichlorovinyl)-L-cysteine [PMID 35811015]; aflatoxin B1 [PMID 30157460]; all-trans-retinoic acid [PMID 23724009]; arsenite(3-) [PMID 23974009]; belinostat [PMID 27188386]; benzo[a]pyrene [PMID 27901495, 30157460]; benzo[e]pyrene [PMID 30157460]; bisphenol A [PMID 31601247]; cisplatin [PMID 27392435]; dorsomorphin [PMID 27188386]; ethyl methanesulfonate [PMID 23649840]; formaldehyde [PMID 23649840]; fulvestrant [PMID 31601247]; lipopolysaccharide [PMID 35811015]; methapyrilene [PMID 30157460]; methyl methanesulfonate [PMID 23649840]; paracetamol [PMID 22230336]; perfluorohexanesulfonic acid [PMID 25812627]; perfluorononanoic acid [PMID 25812627]; perfluorooctanoic acid [PMID 25812627]; phenylmercury acetate [PMID 26272509, 27188386].
SLC35F3 is affected by pirinixic acid [PMID 19710929]; propanal [PMID 26079696]; sodium arsenite [PMID 22714537]; valproic acid [PMID 23179753, 28001369, 29154799].